EN1
Type: protein
Organism: Homo sapiens
Identifier: Q05925
Protein name: Homeobox protein engrailed-1

Curated causal relations that act on it:
HNuRF (complex: SMARCA1, RBBP4, BPTF, RBBP7) increases the expression of EN1 (indirect).
  Evidence (PMID 14609955; Homo sapiens): Human NURF (hNURF) is enriched in brain, and we demonstrate that it regulates human Engrailed, a homeodomain protein that regulates neuronal development in the mid-hindbrain. Furthermore, we show that hNURF potentiates neurite outgrowth in cell culture. Taken together, our data suggess a role for an ISWI complex in neuronal growth. ) ChIP assays localize hNURF specifically to engrailed-1 (en-1) and engrailed-2 (en-2) promoters.

DEAF1 (Deformed epidermal autoregulatory factor 1 homolog) increases the expression of EN1 by transcriptional regulation.
  Evidence (PMID 31145909; Homo sapiens, keratinocyte cell line): Deaf1 is the first transcription factor implicated in the regulation of En1, a critical determinant of eccrine fate, within keratinocytes.